Candidate Homo sapiens genes, from OCR of the figure and alias matching: SOCS3, TYK2, STAT1, IRF9, JAK1

Caption: A schematic representation of the proposed model for the mechanism by which miR-218 assists PRRSV in evading the host innate immune response. PRRSV infection results in a decrease of miR-218 that negatively regulates SOCS3 expression. The upregulated SOCS3 can block the interferon signaling pathway. This establishes a model by which PRRSV-induced miR-218 downregulation augments virus replication via SOCS3-mediated suppression of ISGs expression.
Paper: Downregulation of miR-218 by porcine reproductive and respiratory syndrome virus facilitates viral replication via inhibition of type I interferon responses. Lin Zhang, et al. J Biol Chem. 2021 Jan-Jun;296:100683. PMC8131720, F8
Pathway figure: Downregulation of miR-218 by porcine reproductive and respiratory syndrome virus facilitates viral replication via inhibition of type I interferon responses
